Kinetic measurements of one enzymatic reaction
Escherichia coli: beta-galactosidase (EC 3.2.1.23).
  - forward direction; rate law Michaelis-Menten; pH 7.5, 25 °C; kcat 0.64 s^-1, kcat/Km(2-Naphthyl-beta-D-galactopyranoside) 132 M^-1 s^-1, Km(2-Naphthyl-beta-D-galactopyranoside) 0.0057 ± 0.0009 M
Escherichia coli: beta-galactosidase (EC 3.2.1.23), ebgA (P06864), ebgC (P0AC73), ebgC (P0AC73). Source: The catalytic consequences of experimental evolution. Transition-state structure during catalysis by the evolved beta-galactosidases of Escherichia coli (ebg enzymes) changed by a single mutational event (PMID 2505746).
  - forward direction
  values for mutant epg_a, pH 7.5, 25.0 °C: Km(2-Naphthyl-beta-D-galactopyranoside) 0.01008 M, kcat(2-Naphthyl-beta-D-galactopyranoside) 3.9 s^-1
  values for mutant epg_b, pH 7.5, 25.0 °C: Km(2-Naphthyl-beta-D-galactopyranoside) 0.00073 M, kcat(2-Naphthyl-beta-D-galactopyranoside) 10.3 s^-1

Reaction: H2O + 2-Naphthyl-beta-D-galactopyranoside <-> beta-D-Galactose + beta-Naphthol (SABIO-RK)
MetaNetX Reaction: MNXR129717